Reaction: NAD+ + H2O + 3-Oxopropanoate <-> NADH + H+ + CO2 + Acetate (SABIO-RK)

Bacillus subtilis: methylmalonate-semialdehyde dehydrogenase (acylating) (EC 1.2.1.27), iolA (P42412). Source: Mechanistic characterization of the MSDH (methylmalonate semialdehyde dehydrogenase) from Bacillus subtilis (PMID 16332250).
  - NAD+ + H2O + 3-Oxopropanoate => Acetate + NADH + CO2 + H+